IDH1 (Homo sapiens): relations recorded in KEGG
These relations were computed from reaction records, so a cited paper may support only one of the underlying steps.

IDH1 catalyses a step that follows the step catalysed by NIT2.
IDH1 catalyses a step that precedes the step catalysed by BBOX1 [PMID 319948, 894284, 3003502, 4436326, 5114531, 6497835 and 5 more]; L2HGDH; PLOD1 [PMID 319948, 894284, 3003502, 4436326, 5114531, 10521434]; PLOD2; PLOD3 [PMID 319948, 894284, 3003502, 4436326, 5114531, 10521434]; TMLHE [PMID 319948, 627563, 894284, 3003502, 4436326, 5114531 and 4 more].